# Ras-related protein Rab-2A
KEGG ortholog K07877
Symbol: RAB2A

Pathways:
AMPK signaling pathway (map04152)

Functional classification:
KEGG Orthology (KO) > Brite Hierarchies > Protein families: genetic information processing > Membrane trafficking
KEGG Orthology (KO) > Brite Hierarchies > Protein families: signaling and cellular processes > Exosome
KEGG Orthology (KO) > Brite Hierarchies > Protein families: signaling and cellular processes > GTP-binding proteins
Membrane trafficking > Endoplasmic reticulum (ER) - Golgi transport > Forward pathways > Rab GTPases
Exosome > Exosomal proteins > Exosomal proteins of haemopoietic cells  (B-cell, T-cell, DC-cell, reticulocyte, and mast cell)
Exosome > Exosomal proteins > Exosomal proteins of other body fluids (saliva and urine)
Exosome > Exosomal proteins > Exosomal proteins of colorectal cancer cells
GTP-binding proteins > Small (monomeric) G-proteins > Rab Family > Rab2/4/14 [OT]

Genes in model organisms:
Homo sapiens (human): RAB2A
Mus musculus (house mouse): Rab2a
Drosophila melanogaster (fruit fly): Rab2
Caenorhabditis elegans (nematode): rabr-4, rabr-3, unc-108
Arabidopsis thaliana (thale cress): RABB1a, RABB1C, GB2
Rattus norvegicus (rat): Rab2a
Danio rerio (zebrafish): rab2a
Oryza sativa japonica (Japanese rice): 4329809

References:
Tisdale EJ and Balch WE. Rab2 is essential for the maturation of pre-Golgi intermediates. J Biol Chem 271:29372-9 (1996) PMID:8910601
